Organism: Escherichia coli K-12 MG1655
General function: cellular response to DNA damage stimulus

## Gene Ontology
Function: cellular response to DNA damage stimulus

Protein: Uncharacterized protein YhcH (yhcH, b3221, UniProt P45424)